A drug

## Properties
* Component: Cinnamon branch, Peony root, Ginger, Glycyrrhiza, Ephedra herb, Jujube, Apricot kernel

## Efficacy
* Antipruritic, Antitussive, Cold remedy

The drug described above: Keimakakuhanto
KEGG drug D06953

## Classification
* Therapeutic category of drugs in Japan > 5  Crude drugs and Chinese medicine formulations > 52  Traditional Chinese medicines > 520  Traditional Chinese medicines > 5200  Traditional Chinese medicines
* Risk category of Japanese OTC drugs > Second-class OTC drugs > TCM formulas > Keimakakuhanto
* Traditional Chinese Medicine in Japan > Formulas > Diaphoretic formulas > Diaphoretic dformulas pungent in flavor and warm in property

## Comment
* Therapeutic category: 5200
* Product: D06953<JP>

## Cross-references
* PubChem: 51091295
